A biosynthetic gene cluster
Organism: Pithomyces chartarum (NCBI taxon 1892770)
Biosynthetic class: other ('Alkaloid')
Locus: MT353658.1, positions 1-51164
Annotation: completeness unknown, quality questionable.

Genes, in cluster order
- Spd1 (QVK45104.1): S-adenosyl-L-methionine-dependent methyltransferase
- Spd2 (QVK45105.1): membrane dipeptidase
- Spd3 (QVK45106.1): cytochrome P450. predicted role: biosynthetic, additional; domains p450
- Spd4 (QVK45107.1): flavin-dependent halogenase. predicted role: biosynthetic, additional; domains Trp_halogenase
- Spd5 (QVK45108.1): glutathione S-transferase. predicted role: biosynthetic, additional; domains GST_N_3
- Spd6 (QVK45109.1): ABC transporter. predicted role: transport
- Spd7 (QVK45110.1): O-methyltransferase. predicted role: biosynthetic, additional
- Spd8 (QVK45111.1): cytochrome P450. predicted role: biosynthetic, additional; domains p450
- Spd9 (QVK45112.1): gamma-glutamyl cyclotransferase
- Spd10 (QVK45113.1): cytochrome P450. predicted role: biosynthetic, additional; domains p450
- Spd11 (QVK45114.1): O-methyltransferase. predicted role: biosynthetic, additional
- Spd12 (QVK45115.1): hypothetical protein
- Spd13 (QVK45116.1): oxidoreductase. predicted role: biosynthetic, additional; domains Pyr_redox_2
- Spd14 (QVK45117.1): MFS transporter
- Spd15 (QVK45118.1): acyltransferase
- Spd16 (QVK45119.1): amino transferase. predicted role: biosynthetic, additional; domain order Aminotran_1_2
- Spd17 (QVK45120.1): non-ribosomal peptide synthetase. predicted role: biosynthetic; domain order AMP-binding - Condensation_DCL - AMP-binding - PCP - Condensation_LCL
- Spd18 (QVK45121.1): MFS transporter. predicted role: transport
- Spd19 (QVK45122.1): hypothetical protein
- Spd20 (QVK45123.1): transcription factor
- Spd21 (QVK45124.1): S-adenosyl-L-methionine-dependent methyltransferase. predicted role: biosynthetic, additional

References: doi:10.1101/2021.04.29.441555

This cluster makes sporidesmin A (MIBiG BGC0002438).

Compounds
- sporidesmin A: SMILES COC1=C(Cl)C=C2C(=C1OC)N(C)[C@@H]1N3C(=O)[C@@]4(C)SS[C@@]3(C(=O)N4C)[C@H](O)[C@]21O; database ids npatlas:NPA032651